Fatty Acid Transporting Proteins: Roles in Brain Development, Aging, and Stroke
Fatty Acid Transporting Proteins: Roles in Brain Development, Aging, and Stroke. Wenting Zhang, et al. Prostaglandins Leukot Essent Fatty Acids. 2018 Sep;136:35-45. PMC5650946, F5

B-FABP is expressed in neuroepithelial precursor cells of the developing brain and immature astrocytes, while E-FABP and H-FABP are normally detected in neurons. As molecular markers for the diagnosis of stroke, B-FABP and H-FABP concentrations reach peak value within 3 hours after stroke onset. Persistent increase of cerebral B-FABP and E-FABP in brain regions of proliferation suggests a potential role in neurogenesis after cerebral ischemia. CSF H-FABP levels are associated with the severity of subarachnoid hemorrhage. FAT/CD36 is mainly expressed in peripheral infiltrating immune cells after stroke, but also is found in microglia and astrocytes. CD36 is required for the activation of TLR2 signaling pathway to regulate inflammatory responses after cerebral ischemia, and is upregulated by the activation of PPARγ to facilitate hematoma resolution following cerebral hemorrhage

Automatic matches of the figure's words to Homo sapiens gene names (unchecked): FABP7, FABP5, FABP3, ACSM3, TLR2, CD36, FAT1
